SynGO synapse annotation of B2MVI1
GO-CAM causal activity model. Organism: Lampetra fluviatilis.
Rationale: In fig 2 the authors localize epsin 1 to presynaptic coated pits. In fig 3/4 they inject function blocking antibodies recognizing epsin 1 into the pre synapse.This leads to a massive reduction in the number of SVs following a 5 Hz 30 min stimulation. In fig. 4 they use EM to demonstrate a change in the morphology of clathrin-coated pits. 10/10/2017 Pim - I have added Fig.6 to the referenced figures that show effect of anti-epsin antibodies.. Experimental description: by using the lamprey reticulospinal synapse as a model system

Annotated activities:
1. activity of B2MVI1 [electron microscopy, pharmacological assay: PMID 18430801]
   part of: synaptic vesicle endocytosis [PMID 18430801]

Gene products: B2MVI1